Pathway figure: Metabolic changes accompanying the loss of fumarate hydratase and malate–quinone oxidoreductase in the asexual blood stage of Plasmodium falciparum
Paper: Metabolic changes accompanying the loss of fumarate hydratase and malate–quinone oxidoreductase in the asexual blood stage of Plasmodium falciparum. Krithika Rajaram, et al. J Biol Chem. 2022 May;298(5):101897. PMC9118666, F8

Caption: Schematic of the urea cycle and polyamine synthesis. Arginine acquired from the culture medium or from protein degradation can be converted to ornithine by parasite or human arginase. Ornithine feeds the polyamine synthesis pathway. Relative abundances of putrescine, spermine, spermidine, and MTA are higher in ΔFM parasites. ARSL catalyzes the conversion of argininosuccinate to arginine, generating fumarate as a byproduct. In human cells, ARSL operates in the reverse direction in the presence of excess fumarate. Rectangles under the urea cycle enzymes indicate if a homolog is present (green), predicted (yellow), or absent (white) in Plasmodium falciparum (P) and in the human RBC (H). ARSL, argininosuccinate lyase; ARSS, argininosuccinate synthetase; dcSAM, decarboxylated S-adenosylmethionine; ΔFM, double knockout mutant of FH and MQO; MTA, 5′-methylthioadenosine; NO, nitric oxide; NOS, nitric oxide synthase; OTC, ornithine transcarbamylase; RBC, red blood cell.
